Caption: SARS COV-2 virus can hyperactivate the various parts of adaptive immune system.An adaptive immune response can follow either a cellular or humoral pathway depending on the antigenic nature (intracellular versus extracellular), however, a disturbed and over-activated immune response may be counterproductive, causing autoimmune response. A. Th1 recognizes the peptides of SARS COV-2 and produces inflammatory cytokines, including MCP1, IFNλ, IL1B, IL8, andIL17.Also, Th1 produce large amounts of interferon IFNλ, which activates macrophages, resulting in delayed hypersensitivity. B. The Th17 subset responds to SARS COV-2 by producing cytokines, such as IL-17A, IL-17F, IL-21, and IL-22 and recruited neutrophils by T helper 17 cell can lead to autoimmunity reactions by excessive neutrophil extracellular trap formation C. As a result of digestion of intracellular antigens, epitopes are usually delivered to CD8 + T lymphocytes, which ultimately act by way of a direct cytotoxic mechanism and produce inflammatory products such as Granzyme B, IFNλ, and TNF-alpha. D. Th2 lymphocytes cooperate with B cells in supporting the final maturation in plasma cells and the secretion of specific antiviral antibodies.
Paper: Molecular mimicry, hyperactive immune system, and SARS-COV-2 are three prerequisites of the autoimmune disease triangle following COVID-19 infection. Maedeh Vahabi, et al. Int Immunopharmacol. 2022 Aug 22 ;112:109183-109183. PMC9393178, F2
Pathway figure: Molecular mimicry, hyperactive immune system, and SARS-COV-2 are three prerequisites of the autoimmune disease triangle following COVID-19 infection
